Methylcholanthrene
Ictalurus punctatus, Comparative Toxicogenomics Database, MeSH D008748

Methylcholanthrene results in increased activity of protein:
- CYP1A1 (PMID 15178078)
